EC 2.4.2.8: hypoxanthine phosphoribosyltransferase (BRENDA) (part 11 of 13)

pH range:
- 5-9.5; Saccharomyces cerevisiae [Schmidt 1979]
- 5.5-11; Cricetulus griseus [Olsen 1978, Olsen 1974]
- 5.8-9.7; Streptomyces cyanogenus [Ohe 1980]
- 6-7 (ZgHGPRT/AMPK displays high activity in a narrow pH range 6.0-7.0, with a maximum peak in 50 mM sodium phosphate at pH 7.0); Zobellia galactanivorans [Acosta 2020]
- 6.3-9.7 (pH 6.3: about 50% of activity maximum, pH 9.7: about 75% of activity maximum); Streptomyces cyanogenus [Ohe 1980]
- 7-8.5 (pH 7.0: about 80% of activity maximum, pH 8.5: about 70% of activity maximum); Escherichia coli [Miller 1972]
- 7.5-10 (half-maximal activity at pH 7.5, and 10.0, guanine phosphoribosyltransferase activity); Methanococcus voltae [Bowen 1996]
- 7.5-9.5 (half-maximal activity at pH 7.5, and 9.5, hypoxanthine phosphoribosyltransferase activity); Methanococcus voltae [Bowen 1996]

Temperature optimum:
- 22 °C (assay at room temperature); Plasmodium falciparum, Homo sapiens [Raman 2004, Mbewe 2007]
- 25 °C (assay at); Plasmodium falciparum, Homo sapiens, Mycobacterium tuberculosis, Trypanosoma cruzi, Tursiops truncatus, Trypanosoma brucei brucei [Keough 1999, Keough 2009, Biazus 2009, Valsecchi 2016, Eng 2017, Lopez-Cruz 2016, Teran 2016]
- 28 °C (assay at); Homo sapiens, Plasmodium falciparum [Gayathri 2008]
- 30 °C (assay at); Homo sapiens [Xu 1997]
- 37 °C (assay at); Artemia sp., Cricetulus griseus, Homo sapiens, Gallus gallus, Mus musculus, Schistosoma mansoni, Leishmania donovani, Cryptosporidium parvum, Giardia intestinalis, Trypanosoma cruzi, Rattus norvegicus, Mycolicibacterium smegmatis, Plasmodium falciparum [Montero 1991, Olsen 1978, Veres 1985, Olsen 1974, Hughes 1975, Olsen 1977, Dovey 1986, Yuan 1990, Muench 1977, Jardim 1997, Doyle 1998, Page 1999, Butterworth 2004, Wenck 2004, Kalra 2007, Baranowska-Bosiacka 2009, Knejzlik 2020, Romanello 2019, Roy 2016]
- 37 °C (assay at, forward and reverse reaction); Trypanosoma cruzi [Medrano 2003]
- 38 °C (assay at); Bos taurus [Flaks 1963]
- 50-60 °C; Zobellia galactanivorans [Acosta 2020]
- 60 °C; Thermus thermophilus [Fateev 2018]
- 70 °C (forward reaction); Caldanaerobacter subterraneus subsp. tengcongensis [Chen 2003]

Temperature range:
- 30-80 °C (ZgHGPRT/AMPK displays over 70% of maximal activity across the broad temperature range of 30-80°C, with a maximum at 50-60°C); Zobellia galactanivorans [Acosta 2020]

pH stability:
- preincubation for 10 min at pH 5.0 or pH 10.5 prior to enzyme assay at pH 8.5 does no affect the enzyme activity; Saccharomyces cerevisiae [Schmidt 1979]
- 11 (10 min, 50% loss of activity); Escherichia coli [Miller 1972]
- 4.2 (10 min, 50% loss of activity); Escherichia coli [Miller 1972]
- 7-9.3 (10 min, stable); Escherichia coli [Miller 1972]

Thermal stability:
- 30 °C (pH 7.4, stable); Streptomyces cyanogenus [Ohe 1980]
- 40 °C (pH 7.4, gradual decrease of activity); Streptomyces cyanogenus [Ohe 1980]
- 40-45 °C (purified recombinant ZgHGPRT/AMPK exhibits an apparent unfolding temperature (Tm) of 45°C and a retained activity of around 80% when incubated at 40°C for 240 min); Zobellia galactanivorans [Acosta 2020]
- 50 °C (half-life: 75 min, irreversible inactivation); Caldanaerobacter subterraneus subsp. tengcongensis [Chen 2003]
- 60 °C (1.5 mM GMP, 10 min, complete loss of activity); Schizosaccharomyces pombe [Nagy 1977]
- 60 °C (3 h, wild-type and mutant F36L, over 80% remaining activity); Homo sapiens [Raman 2004]
- 60 °C (analysis of the stability of the variants in temperature unfolding experiments. Protein aggregation is taking place after dialysis or denaturant dilution, an indication of the existence of an irreversible phenomenon, precludes the derivation of thermodynamic state functions from the unfolding data. But the enzyme behave as cooperative folding units when submitted to thermal denaturation. In particular, a qualitative comparison (a shift in the observed apparent Tm values) of thermal denaturation curves suggests that the His-tag present in TcHPRTH6 might enhance its thermostability by increasing the height of the activation barrier to the formation of aggregation-prone species. Nevertheless, when the enzyme is incubated for 10 min at 60°C, it irreversibly aggregates with a concomitant loss of enzymatic activity); Trypanosoma cruzi [Valsecchi 2016]
- 60 °C (mutant and wild-type enzyme, 8 min, stable); Homo sapiens [Micheli 2002]
- 60-65 °C (stable); Bos taurus [Flaks 1963]
- 70 °C (0.5 h, wild-type and mutant F36L, over 80% remaining activity); Homo sapiens [Raman 2004]
- 85 °C (half-life: 3 min); Gallus gallus [Veres 1985]
- 85 °C (if first incubated in 1 mM 5-phospho-alpha-D-ribose 1-diphosphate, remarkably stable); Cricetulus griseus, Homo sapiens [Olsen 1978, Olsen 1974]

Stability:
- 5-phospho-alpha-D-ribose 1-diphosphate stabilizes; Salmonella enterica subsp. enterica serovar Typhimurium, Escherichia coli [Hochstadt 1978]
- 5-phospho-alpha-D-ribose 1-diphosphate stabilizes against heat inactivation; Streptomyces cyanogenus [Ohe 1980]
- activation by substrate and product IMP destabilizes the enzyme, the unactivated ligand-free enzyme is more stable; Plasmodium falciparum [Raman 2005]
- analysis of the stability of the variants in urea-induced unfolding experiments. Protein aggregation is taking place after dialysis or denaturant dilution, an indication of the existence of an irreversible phenomenon, precludes the derivation of thermodynamic state functions from the unfolding data. Nevertheless, the enzyme behaves as cooperative folding units when submitted to chemical denaturation, irreversible aggregation at 60°C within 10 min; Trypanosoma cruzi [Valsecchi 2016]
- DTT and hypoxanthine stabilize; Plasmodium falciparum [Keough 1999]
- glycerol or sucrose or dimethylsulfoxide stabilizes the purified enzyme at -70°C; Homo sapiens [Arnold 1971]

Storage:
- -20°C, dilute aqueous purified enzyme preparation, a few weeks; Salmonella enterica subsp. enterica serovar Typhimurium, Escherichia coli [Hochstadt 1978]
- -20°C, purified enzyme, 6 mM 5-phospho-alpha-D-ribose 1-diphosphate, 2 mM MgCl2, stable for at least a month; Schizosaccharomyces pombe [Nagy 1977]
- -20°C, several months; Saccharomyces cerevisiae [Schmidt 1979]
- -70°C, wild-type enzyme and mutants, except mutant S95C, stable up to 6 months; Leishmania donovani [Jardim 1997]
- -80°C; Giardia intestinalis [Aldritt 1986]
- -80°C, mutant and wild-type enzyme, stable up to 3 years; Homo sapiens [Micheli 2002]
- 0°C, 10 mM phosphate, pH 7.1, 1 mM DTT, 10 mM Mg2+, 2 h, no loss of activity; Homo sapiens [Keough 1999]
- 4°C, 50 mM Tris-HCl, pH 7.8, 1 M KCl, 10 mM MgCl2, stable at least 1 month; Streptomyces cyanogenus [Ohe 1980]
- 4°C, 50 mM Tris-HCl, pH 7.8, complete loss of activity after 4 days; Streptomyces cyanogenus [Ohe 1980]
- 4°C, freshly purified enzyme, 10 mM phosphate, pH 6.8, 10 mM DTT, 1 mM 5-phosphoribosyl 1-diphosphate, rapid loss of 90% activity within 48 h; Plasmodium falciparum [Keough 1999]
- 4°C, purified recombinant enzyme at 0.5 mg/ml, 100 mM Tris-HCl, pH 7.4, 12 mM MgCl2, 3 months, no loss of activity; Caldanaerobacter subterraneus subsp. tengcongensis [Chen 2003]
- 5°C, purified enzyme, 10 mM phosphate, pH 6.8, 1 mM DTT, 0.2 mM 5-phosphoribosyl 1-diphosphate, 0.06 hypoxanthine, loss of 7% activity after 4-8 weeks; Plasmodium falciparum [Keough 1999]
- frozen, partially purified enzyme, 4 months without loss of activity; Bos taurus [Lukens 1957]

Crystal structure:
- analysis of crystal structure; Tritrichomonas suis [Munagala 1998a]
- apo-form and in complex with GMP, sitting drop vapor diffusion method, using 0.2 M trimethylamine N-oxide dehydrate, 0.1 M Tris pH 8.5, 20% (w/v) polyethylene glycol monomethyl ether 2000; Legionella pneumophila [Zhang 2016]
- crystallization and X-ray structure determination and analysis, 1 molecule of GMP bound per dimer; Tritrichomonas suis [Somoza 1996]
- crystallization in complex with GMP and IMP, structure analysis; Toxoplasma gondii [Heroux 1999b]
- enzyme in complex with 2-(phosphonoethoxy)ethyl guanine, 2-(phosphonoethoxy)ethyl hypoxanthine, and (R,S)-9-[3-hydroxy-2-(phosphonomethoxy)propyl]guanine, hanging drop vapor diffusion method, mixing of equal volumes of well solution, containing 0.1 M citrate pH 5.5, 10% isopropyl alcohol and 29% PEG 4000, and protein inhibitor complex with 17 mg/ml prtoein, and 3.3 mM for 2-(phosphonoethoxy)ethyl guanine, 3.9 mM (R,S)-9-[3-hydroxy-2-(phosphonomethoxy)propyl]guanine, and 3.0 mM for 2-(phosphonoethoxy)ethyl hypoxanthine, X-ray diffraction structure determination and analysis at 2.6-2.78 A resolution; Homo sapiens [Keough 2009]
- enzyme in complex with inhibitors (2-[(2,3-dihydroxypropyl)[2-(6-oxo-1,6-dihydro-9H-purin-9-yl)ethyl]amino]ethyl)phosphonic acid, 9-[(N-phosphonoethyl-N-phosphonomethyl)-2-aminoethyl]-hypoxanthine, 9-[(N-phosphonoethyl-N-phosphonoethoxyethyl)-2-aminoethyl]-hypoxanthine, (2-[[2-(2-amino-6-oxo-1,6-dihydro-9H-purin-9-yl)ethyl][2-(2-phosphonoethoxy)ethyl]amino]ethyl)phosphonic acid, [[2-[(6-oxo-1,6-dihydro-9H-purin-9-yl)methyl]propane-1,3-diyl]bis(oxymethylene)]bis(phosphonic acid), and [[[(4-oxo-4,5-dihydro-3H-pyrrolo[3,2-d]pyrimidin-7-yl)methyl]azanediyl]di(propane-3,1-diyl)]bis(phosphonic acid), X-ray diffraction structure determination and analysis at 2.55-2.9 A resolution; Escherichia coli [Eng 2016]
- free enzyme or enzyme complexed with IMP, hanging drop vapour diffusion method, 20°C, 10 mg/ml protein in 20 Tris-HCl, pH 7.4, mixed with a molar excess of IMP, 0.001 ml protein solution mixed with equal volume of reservoir solution containing 0.2 M magnesium acetate tetrahydrate, 0.1 M sodium cacodylate, pH 6.5, 12% w/v PEG 4000, or protein solution with 1 mM IMP mixed with reservoir solution containing 15% PEG 8000, 0.1 M sodium cacodylate, pH 6.5, 0.2 M magnesium acetate tetrahydrate, X-ray diffraction structure determination and analysis at 2.2-2.5 A resolution; Caldanaerobacter subterraneus subsp. tengcongensis [Chen 2005]
- in complex with T-705-RMP, hanging drop vapor diffusion method, using 0.2 M NaCl, 1 M sodium/potassium tartrate, 0.1 M imidazole, pH 8.0; Homo sapiens [Naesens 2013]
- mutant enzyme D150A, crystallization complexed with xanthosine 5'-monophosphate, diphosphate and 2 Mg2+, post transition state structure analysis, active site structure; Toxoplasma gondii [Heroux 1999a]
- purified enzyme in complex with inhibitor [3-(guanine-9-yl)-2-((2-phosphonoethoxy)methyl)propoxy]methylphosphonic acid and ([3-(guanine-9-yl)-2-((2-phosphonoethoxy)-methyl)propoxy]methyl)phosphonic acid, hanging drop method, mixing of 0.001 ml of 11.1 mg/ml protein in 0.1 M Tris-HCl, 0.01 M MgCl2, 1 mM DTT, and 0.3 mM 5-phospho-alpha-D-ribose 1-diphosphate, pH 7.4, and 4.8 mM inhibitor, with 0.001 ml of reservoir solution containing 20% PEG 3350, 0.2 M sodium bromide, 0.1 M Bis-Tris propane, pH 7.5, at 18°C, X-ray diffraction structure determination and analysis at 2.0 A resolution, molecular replacement and modeling; Homo sapiens [Spacek 2017]
- purified isozyme HPGRT-1 in complex with IMP, 2,5 mg/ml enzyme and 2 mM of IMP are mixed with 12.5% PEG 1000, 12.5% PEG 3350, 12.5% MPD, 0.03 M divalent cations, and 0.1 M MES/imidazole, pH 6.5, at 18°C, X-ray diffraction structure determination and analysis at 2.8 A resolution, screening and method optimmization, HPGRT-1 crystallizes in an orthorhombic system, and the systematic absences indicates space group P212121 with four polypeptide chains in the asymmetric unit, respectively; Schistosoma mansoni [Romanello 2019]
- purified recombinant enzyme PvHGPRT in complex with inhibitor [3R,4R]-4-guanin-9-yl-3-((S)-2-hydroxy-2-phosphonoethyl)oxy-1-N-(phosphonopropionyl)pyrrolidine, 21 mg/ml protein is incubated with 6.4 mM inhibitor on ice for 5 min, hanging drop method, mixing of 0.001 ml of protein and inhibitor with 0.001 ml of reservoir solution containing 0.3 M potassium thiocyanate, 0.1 M Bis-tris propane, pH 8.5, 18°C, X-ray diffraction structure determination and analysis at 2.85 A resolution, molecular replacement using the protein coordinates of subunit A of human HGPRT in complex with [(2-[(guanin-9H-yl)methyl]-propane-1,3-diyl)bis(oxy)]bis-(methylene)diphosphonic acid as template (PDB ID 4IJQ), model building; Plasmodium falciparum [Keough 2018]
- purified recombinant His6-tagged enzyme, mixing of 5 mg/ml protein in 20 mM Tris-HCl, 100 mM NaCl, pH 8.0, with reservoir solution containing 0.1 M MES, pH 6.5, and 12% w/v PEG 20000 at 20°C, X-ray diffraction structure determination and analysis at 2.65 A resolution; Trypanosoma cruzi [Valsecchi 2016]
- purified recombinant mutant C22A/C105A/C205A enzyme 1. free or 2. in complex with inactive purine base analogue 7-hydroxy [4,3d] pyrazolo pyrimidine and 5-phospho-alpha-D-ribose 1-diphosphate, or 3. complexed with IMP or GMP, or 4. complexed with transition state analogue immuncillinHP-Mg2+-diphosphate, hanging drop vapour diffusion method, 18 mg/ml protein in 0.05 M Tris-HCl, pH 7.4, 1 mM MgCl2, 1 mM DTT, mixing of 0.002 ml of both protein and reservoir solution, the latter containing 0.2 M ammonium acetate, 0.1 m sodium acetate, pH 4.6, 30% w/v PEG 4000, 17°C, 2-7 days, cryoprotection by 30% glycerol in reservoir solution, X-ray diffraction structure determination and analysis at 1.9 A resolution; Homo sapiens [Keough 2005]
- purified recombinant mutant L160I enzyme, hanging drop vapour diffusion method, 0.001 ml of 10 mg/ml protein in 20 mM Tris-HCl, pH 7.4, excess GMP in a molar ratio 4:1, is mixed with equal volume of crystallization solution containing 0.2 M CaCl2 dihydrate, 0.1 M HEPES, pH 7.5, 28% PEG 400, 20°C, 2 weeks, X-ray diffraction structure determination and analysis at 1.7 A resolution, purified recombinant wild-type enzyme, hanging drop vapour diffusion method, 0.001 ml of 10 mg/ml protein in 20 mM Tris-HCl, pH 7.4, excess IMP in a molar ratio 4:1, is mixed with equal volume of crystallization solution containing 0.2 M magnesium acetate tetrahydrate, 0.1 M sodium cacodylate, pH 6.5, 12% PEG 4000, 20°C, within 1 week, X-ray diffraction structure determination and analysis at 2.2 A resolution; Caldanaerobacter subterraneus subsp. tengcongensis [You 2003]
- purified recombinant TbrHGPRT in complex with GMP, IMP, and inhibitors [6-(2-amino-6-oxo-1,6-dihydro-9H-purin-9-yl)hexyl]phosphonic acid, [4-(6-oxo-1,6-dihydro-9H-purin-9-yl)butyl]phosphonic acid, and [5-(6-oxo-1,6-dihydro-9H-purin-9-yl)pentyl]phosphonic acid, hanging drop vapor diffusion method, mixing of 0.001 ml of protein ligand complex solution and 0.001 ml of well solution. The protein-ligand complexes are prepared using 36 mg/ml, 28 mg/ml, 60 mg/ml, and 28 mg/ml of enzyme in the presence of 3.2 mM GMP, 3.2 mM IMP, 4.6 mM [5-(6-oxo-1,6-dihydro-9H-purin-9-yl)pentyl]phosphonic acid, 4.6 mM [4-(6-oxo-1,6-dihydro-9H-purin-9-yl)butyl]phosphonic acid and 1.8 mM [6-(2-amino-6-oxo-1,6-dihydro-9H-purin-9-yl)hexyl]phosphonic acid, respectively, followed by incubation on ice for 10 min, the reservoir solution for the complexes with GMP, IMP, [4-(6-oxo-1,6-dihydro-9H-purin-9-yl)butyl]phosphonic acid, and [6-(2-amino-6-oxo-1,6-dihydro-9H-purin-9-yl)hexyl]phosphonic acid contains 25% PEG 3350, 0.2 M lithium sulfate, and 0.1 M Bis-Tris, pH 5.0-5.5. For [5-(6-oxo-1,6-dihydro-9H-purin-9-yl)pentyl]phosphonic acid the well solution is 25% PEG 3350, 0.2 M sodium iodide, 0.1 M Bis-Tris propane, pH 6.5, X-ray diffraction structure determination and analysis at 2.73, 2.51, 1.52, 2.89 and 2.81 A resolution, respectively. The structure of the complex with [6-(2-amino-6-oxo-1,6-dihydro-9H-purin-9-yl)hexyl]phosphonic acid is solved by molecular replacement using the structure of TcrHGPRT (PDB ID 1TC2) as the starting model. The starting models for the complexes with GMP, IMP, [4-(6-oxo-1,6-dihydro-9H-purin-9-yl)butyl]phosphonic acid, and [5-(6-oxo-1,6-dihydro-9H-purin-9-yl)pentyl]phosphonic acid are based upon the refined model of the complex with [6-(2-amino-6-oxo-1,6-dihydro-9H-purin-9-yl)hexyl]phosphonic acid, refinement and model building; Trypanosoma brucei brucei [Teran 2016]
- recombinant chimeric mutant enzyme complex with the product GMP, 12 mg/ml protein and 5 mM GMP in 0.1 M Tris, pH 8.0, and 2.0 M ammonium sulfate, 2-5 days, X-ray diffraction structure determination and analysis at 2.8 A resolution, modeling; Homo sapiens, Plasmodium falciparum [Gayathri 2008]
- recombinant enzyme, 7 mg/ml, hanging-drop vapour-diffusion method, TMD buffer, pH 7.5, + equal volume of reservoir solution: 18°C or 4°C, pH 5.6 , 19% isopropanol, 19% polyethylene glycol 4000, 5% glycerol, or 17% polyethylene glycol 4000, 5% glycerol; Leishmania tarentolae [Monzani 2002]
- spectral analysis of the crystal structure of the HGPRT/immucillin-G 5'-phosphate/diphosphate complex; Homo sapiens [Deng 2010]
- structure in the unliganded form, in complex with IMP and in complex with GMP, to 2.1, 1.9 and 2.2 A resolution, respectively. The overall fold of the IMP complex is similar to that of the unliganded form, but the main-chain and side-chain atoms of the active site move to accommodate IMP. The overall folds of the IMP and GMP complexes are almost identical to each other. Enzyme belongs to group I; Thermus thermophilus [Kanagawa 2010]
- the recombinant enzyme is complexed with Mg2+, 5-phosphoribosyl 1-diphosphate and inactive substrate analogue 9-deazaguanine, hanging drop method, enzyme complex, 20 mg/ml, is precipitated by 0.1 M Tris-HCl, pH 8.0, 30% polyethylene glycol 4000, 0.2 M Li2SO4, 0.5% beta-octylglucoside at 4°C, X-ray diffraction structure analysis; Toxoplasma gondii [Heroux 2000]
- ultraviolet resonance Raman spectroscopy study on the complexes of enzyme with products IMP, GMP, and XMP, both in Homo sapiens and Plasmodium falciparum, in resonance with the purine nucleobase electronic absorption. Human hypoxanthine guanine phosphoribosyltransferase catalyzes the phosphoribosylation of guanine and hypoxanthine, while the Plasmodium falciparum enzyme acts on xanthine as well. Spectra of bound nucleotides show that the enzyme distorts the structure of the nucleotides. The distorted structure resembles that of the deprotonated nucleotide. The two proteins assemble similar active sites for their common substrates. While the human enzyme does not bind XMP, Plasmodium falciparum hypoxanthine guanine phosphoribosyltransferase perturbs the pKa of bound XMP; Plasmodium falciparum, Homo sapiens [Gogia 2011]

References:
[Nagy 1977] Nagy, M.; Ribet, A.M. Purification and comparative study of adenine and guanine phosphoribosyltransferases from Schizosaccharomyces pombe (1977), Eur. J. Biochem., 77, 77-85.
[Montero 1991] Montero, C.; Llorente, P. Artemia purine phosphoribosyltransferases. Purification and characterization (1991), Biochem. J., 275, 327-334.
[Flaks 1963] Flaks, J.G. Nucleotide synthesis from 5-phosphoribosylpyrophosphate (1963), Methods Enzymol., 6, 136-158.
[Lukens 1957] Lukens, L.N.; Herrington, K.A. Enzymic formation of 6-mercaptopurine ribotide (1957), Biochim. Biophys. Acta, 24, 432-433.
[Olsen 1978] Olsen, A.S.; Milman, G. Hypoxanthine phosphoribosyltransferase from Chinese hamster brain and human erythrocytes (1978), Methods Enzymol., 51, 543-549.
[Hochstadt 1978] Hochstadt, J. Hypoxanthine phosphoribosyltransferase and guanine phosphoribosyltransferase from enteric bacteria (1978), Methods Enzymol., 51, 549-558.
[Veres 1985] Veres, G.; Monostori, E.; Rasko, I. Purification and characterisation of chicken brain hypoxanthine-guanine phosphoribosyltransferase (1985), FEBS Lett., 184, 299-303.
[Ohe 1980] Ohe, T.; Watanabe, Y. Purification and properties of hypoxanthine phosphoribosyltransferase from Streptomyces cyanogenus (1980), Agric. Biol. Chem., 44, 1999-2006.
[Schmidt 1979] Schmidt, R.; Wiegand, H.; Reichert, U. Purification and characterization of the hypoxanthine-guanine phosphoribosyltransferase from Saccharomyces cerevisiae (1979), Eur. J. Biochem., 93, 355-361.
[Arnold 1971] Arnold, W.J.; Kelley, W.N. Human hypoxanthine-guanine phosphoribosyltransferase. Purification and subunit structure (1971), J. Biol. Chem., 246, 7398-7404.
[Olsen 1974] Olsen, A.S.; Milman, G. Chinese hamster hypoxanthine-guanine phosphoribosyltransferase. Purification, structural, and catalytic properties (1974), J. Biol. Chem., 249, 4030-4037.
[Hughes 1975] Hughes, S.H.; Wahl, G.M.; Capecchi, M.R. Purification and characterization of mouse hypoxanthine-guanine phosphoribosyltransferase (1975), J. Biol. Chem., 250, 120-126.
[Olsen 1977] Olsen, A.S.; Milman, G. Human hypoxanthine phosphoribosyltransferase. Purification and properties (1977), Biochemistry, 16, 2501-2505.
[Miller 1972] Miller, R.L.; Ramsey, G.A.; Krenitsky, T.A.; Elion, G.B. Guanine phosphoribosyltransferase from Escherichia coli, specificity and properties (1972), Biochemistry, 11, 4723-4731.
[Dovey 1986] Dovey, H.F.; McKerrow, J.H.; Aldritt, S.M.; Wang, C.C. Purification and characterization of hypoxanthine-guanine phosphoribosyltransferase from Schistosoma mansoni. A potential target for chemotherapy (1986), J. Biol. Chem., 261, 944-948.
[Aldritt 1986] Aldritt, S.M.; Wang, C.C. Purification and characterization of guanine phosphoribosyltransferase from Giardia lamblia (1986), J. Biol. Chem., 261, 8528-8533.
[Yuan 1990] Yuan, L.; Craig, S.P.; McKerrow, J.H.; Wang, C.C. The hypoxanthine-guanine phosphoribosyltransferase of Schistosoma mansoni. Further characterization and gene expression in Escherichia coli (1990), J. Biol. Chem., 265, 13528-13532.
[Muench 1977] Muench, H.; Yoshida, A. Purification and characterization of human hypoxanthine/guanine phosphoribosyltransferase (1977), Eur. J. Biochem., 76, 107-112.
[Heroux 1999a] Heroux, A.; White, E.L.; Ross, L.J.; Davis, R.L.; Borhani, D.W. Crystal structure of Toxoplasma gondii hypoxanthine-guanine phosphoribosyltransferase with XMP, pyrophosphate, and two Mg2+ Ions Bound: insights into the catalytic mechanism (1999), Biochemistry, 38, 14495-14506.
[Heroux 1999b] Heroux, A.; White, E.L.; Ross, L.J.; Borhani, D.W. Crystal structures of the Toxoplasma gondii hypoxanthine-guanine phosphoribosyltransferase-GMP and -IMP complexes: comparison of purine binding interactions with the XMP complex (1999), Biochemistry, 38, 14485-14494.
[Jardim 1997] Jardim, A.; Ullman, B. The conserved serine-tyrosine dipeptide in Leishmania donovani hypoxanthine-guanine phosphoribosyltransferase is essential for catalytic activity (1997), J. Biol. Chem., 272, 8967-8973.
[Xu 1997] Xu, Y.; Eads, J.; Sacchettini, J.C.; Grubmeyer, C. Kinetic mechanism of human hypoxanthine-guanine phosphoribosyltransferase: rapid phosphoribosyl transfer chemistry (1997), Biochemistry, 36, 3700-3712.
[Munagala 1998a] Munagala, N.R.; Chin, M.S.; Wang, C.C. Steady-state kinetics of the hypoxanthine-guanine-xanthine phosphoribosyltransferase from Tritrichomonas foetus: the role of threonine-47 (1998), Biochemistry, 37, 4045-4051.
[Doyle 1998] Doyle, P.S.; Kanaani, J.; Wang, C.C. Hypoxanthine, guanine, xanthine phosphoribosyltransferase activity in Cryptosporidium parvum (1998), Exp. Parasitol., 89, 9-15.
[Keough 1999] Keough, D.T.; Ng, A.L.; Winzor, D.J.; Emmerson, B.T.; de Jersey, J. Purification and characterization of Plasmodium falciparum hypoxanthine-guanine-xanthine phosphoribosyltransferase and comparison with the human enzyme (1999), Mol. Biochem. Parasitol., 98, 29-41.
[Page 1999] Page, J.P.; Munagala, N.R.; Wang, C.C. Point mutations in the guanine phosphoribosyltransferase from Giardia lamblia modulate pyrophosphate binding and enzyme catalysis (1999), Eur. J. Biochem., 259, 565-571.
[Heroux 2000] Heroux, A.; White, E.L.; Ross, L.J.; Kuzin, A.P.; Borhani, D.W. Substrate deformation in a hypoxanthine-guanine phosphoribosyltransferase ternary complex: the structural basis for catalysis (2000), Structure Fold. Des., 8, 1309-1318.
[Monzani 2002] Monzani, P.S.; Alfonzo, J.D.; Simpson, L.; Oliva, G.; Thiemann, O.H. Cloning, characterization and preliminary crystallographic analysis of Leishmania hypoxanthine-guanine phosphoribosyltransferase (2002), Biochim. Biophys. Acta, 1598, 3-9.
[Micheli 2002] Micheli, V.; Gathof, B.S.; Rocchigiani, M.; Jacomelli, G.; Sestini, S.; Peruzzi, L.; Notarantonio, L.; Cerboni, B.; Hayek, G.; Pompucci, G. Biochemical and molecular study of mentally retarded patient with partial deficiency of hypoxanthine-guanine phosphoribosyltransferase (2002), Biochim. Biophys. Acta, 1587, 45-52.
[Somoza 1996] Somoza, J.R.; Chin, M.S.; Wang, C.C.; Fletterick, R.J. Crystal structure of the hypoxanthine-guanine-xanthine phosphoribosyltransferase from the protozoan parasite Tritrichomonas foetus (1996), Biochemistry, 35, 7032-7040.
[You 2003] You, D.; Chen, Q.; Liang, Y.; An, J.; Li, R.; Gu, X.; Luo, M.; Su, X.D. Protein preparation, crystallization and preliminary X-ray crystallographic studies of a thermostable hypoxanthine-guanine phosphoribosyltransferase from Thermoanaerobacter tengcongensis (2003), Acta Crystallogr. Sect. D, 59, 1863-1865.
[Raman 2004] Raman, J.; Sumathy, K.; Anand, R.P.; Balaram, H. A non-active site mutation in human hypoxanthine guanine phosphoribosyltransferase expands substrate specificity (2004), Arch. Biochem. Biophys., 427, 116-122.
[Medrano 2003] Medrano, F.J.; Wenck, M.A.; Eakin, A.E.; Craig, S.P., 3rd Functional roles for amino acids in active site loop II of a hypoxanthine phosphoribosyltransferase (2003), Biochim. Biophys. Acta, 1650, 105-116.
[Butterworth 2004] Butterworth, A.C.; Medrano, F.J.; Eakin, A.E.; Craig, S.P., 3rd Saturation mutagenesis, complement selection, and steady-state kinetic studies illuminate the roles of invariant residues in active site loop I of the hypoxanthine phosphoribosyltransferase from Trypanosoma cruzi (2004), Biochim. Biophys. Acta, 1699, 87-94.
[Wenck 2004] Wenck, M.A.; Medrano, F.J.; Eakin, A.E.; Craig, S.P. Steady-state kinetics of the hypoxanthine phosphoribosyltransferase from Trypanosoma cruzi (2004), Biochim. Biophys. Acta, 1700, 11-18.
[Raman 2005] Raman, J.; Ashok, C.S.; Subbayya, S.I.; Anand, R.P.; Selvi, S.T.; Balaram, H. Plasmodium falciparum hypoxanthine guanine phosphoribosyltransferase. Stability studies on the product-activated enzyme (2005), FEBS J., 272, 1900-1911.
[Chen 2005] Chen, Q.; Liang, Y.; Su, X.; Gu, X.; Zheng, X.; Luo, M. Alternative IMP binding in feedback inhibition of hypoxanthine-guanine phosphoribosyltransferase from Thermoanaerobacter tengcongensis (2005), J. Mol. Biol., 348, 1199-1210.
[Keough 2005] Keough, D.T.; Brereton, I.M.; de Jersey, J.; Guddat, L.W. The crystal structure of free human hypoxanthine-guanine phosphoribosyltransferase reveals extensive conformational plasticity throughout the catalytic cycle (2005), J. Mol. Biol., 351, 170-181.
[Chen 2003] Chen, Q.; You, D.; Hu, M.; Gu, X.; Luo, M.; Lu, S. Cloning, purification, and characterization of thermostable hypoxanthine-guanine phosphoribosyltransferase from Thermoanaerobacter tengcongensis (2003), Protein Expr. Purif., 32, 239-245.
[Kalra 2007] Kalra, S.; Paul, M.K.; Balaram, H.; Mukhopadhyay, A.K. Application of HPLC to study the kinetics of a branched bi-enzyme system consisting of hypoxanthine-guanine phosphoribosyltransferase and xanthine oxidase - an important biochemical system to evaluate the efficiency of the anticancer drug 6-mercaptopurine (2007), J. Chromatogr. B, 850, 7-14.
[Mbewe 2007] Mbewe, B.; Chibale, K.; McIntosh, D.B. Purification of human malaria parasite hypoxanthine guanine xanthine phosphoribosyltransferase (HGXPRT) using immobilized Reactive Red 120 (2007), Protein Expr. Purif., 52, 153-158.
[Deng 2010] Deng, H.; Callender, R.; Schramm, V.L.; Grubmeyer, C. Pyrophosphate activation in hypoxanthine-guanine phosphoribosyltransferase with transition state analogue (2010), Biochemistry, 49, 2705-2714.
[Keough 2009] Keough, D.T.; Hockova, D.; Holy, A.; Naesens, L.M.; Skinner-Adams, T.S.; Jersey, J.; Guddat, L.W. Inhibition of hypoxanthine-guanine phosphoribosyltransferase by acyclic nucleoside phosphonates: a new class of antimalarial therapeutics (2009), J. Med. Chem., 52, 4391-4399.
[Biazus 2009] Biazus, G.; Schneider, C.Z.; Palma, M.S.; Basso, L.A.; Santos, D.S. Hypoxanthine-guanine phosphoribosyltransferase from Mycobacterium tuberculosis H37Rv: cloning, expression, and biochemical characterization (2009), Protein Expr. Purif., 66, 185-190.
[Gayathri 2008] Gayathri, P.; Sujay Subbayya, I.; Ashok, C.; Senthamizh Selvi, T.; Balaram, H.; Murthy, M. Crystal structure of a chimera of human and Plasmodium falciparum hypoxanthine guanine phosphoribosyltransferases provides insights into oligomerization (2008), Proteins, 73, 1010-1020.
[Baranowska-Bosiacka 2009] Baranowska-Bosiacka, I.; Dziedziejko, V.; Safranow, K.; Gutowska, I.; Marchlewicz, M.; Dolegowska, B.; Rac, M.E.; Wiszniewska, B.; Chlubek, D. Inhibition of erythrocyte phosphoribosyltransferases (APRT and HPRT) by Pb2+: a potential mechanism of lead toxicity (2009), Toxicology, 259, 77-83.
[Kanagawa 2010] Kanagawa, M.; Baba, S.; Ebihara, A.; Shinkai, A.; Hirotsu, K.; Mega, R.; Kim, K.; Kuramitsu, S.; Sampei, G.; Kawai, G. Structures of hypoxanthine-guanine phosphoribosyltransferase (TTHA0220) from Thermus thermophilus HB8 (2010), Acta Crystallogr. Sect. F, 66, 893-898.
[Gogia 2011] Gogia, S.; Balaram, H.; Puranik, M. Hypoxanthine guanine phosphoribosyltransferase distorts the purine ring of nucleotide substrates and perturbs the pKa of bound xanthosine monophosphate (2011), Biochemistry, 50, 4184-4193.
[Bowen 1996] Bowen, T.L.; Lin, W.C.; Whitman, W.B. Characterization of guanine and hypoxanthine phosphoribosyltransferases in Methanococcus voltae (1996), J. Bacteriol., 178, 2521-2526.
[Zhang 2016] Zhang, N.; Gong, X.; Lu, M.; Chen, X.; Qin, X.; Ge, H. Crystal structures of Apo and GMP bound hypoxanthine-guanine phosphoribosyltransferase from Legionella pneumophila and the implications in gouty arthritis (2016), J. Struct. Biol., 194, 311-316.
[Naesens 2013] Naesens, L.; Guddat, L.W.; Keough, D.T.; van Kuilenburg, A.B.; Meijer, J.; Vande Voorde, J.; Balzarini, J. Role of human hypoxanthine guanine phosphoribosyltransferase in activation of the antiviral agent T-705 (favipiravir) (2013), Mol. Pharmacol., 84, 615-629.
[Keough 2018] Keough, D.T.; Rejman, D.; Pohl, R.; Zbornikova, E.; Hockova, D.; Croll, T.; Edstein, M.D.; Birrell, G.W.; Chavchich, M.; Naesens, L.M.J.; Pierens, G.K.; Brereton, I.M.; Guddat, L.W. Design of Plasmodium vivax hypoxanthine-guanine phosphoribosyltransferase inhibitors as potential antimalarial therapeutics (2018), ACS Chem. Biol., 13, 82-90 .
[Fateev 2018] Fateev, I.V.; Sinitsina, E.V.; Bikanasova, A.U.; Kostromina, M.A.; Tuzova, E.S.; Esipova, L.V.; Muravyova, T.I.; Kayushin, A.L.; Konstantinova, I.D.; Esipov, R.S. Thermophilic phosphoribosyltransferases Thermus thermophilus HB27 in nucleotide synthesis (2018), Beilstein J. Org. Chem., 14, 3098-3105 .
[Valsecchi 2016] Valsecchi, W.M.; Cousido-Siah, A.; Defelipe, L.A.; Mitschler, A.; Podjarny, A.; Santos, J.; Delfino, J.M. The role of the C-terminal region on the oligomeric state and enzymatic activity of Trypanosoma cruzi hypoxanthine phosphoribosyl transferase (2016), Biochim. Biophys. Acta, 1864, 655-666 .
[Eng 2017] Eng, W.S.; Keough, D.T.; Hockova, D.; Winzor, D.J.; Guddat, L.W. Oligomeric state of hypoxanthine-guanine phosphoribosyltransferase from Mycobacterium tuberculosis (2017), Biochimie, 135, 6-14 .
[Eng 2016] Eng, W.; Hockova, D.; Spacek, P.; Baszczynski, O.; Janeba, Z.; Naesens, L.; Keough, D.; Guddat, L. Crystal structures of acyclic nucleoside phosphonates in complex with Escherichia coli hypoxanthine phosphoribosyltransferase (2016), ChemistrySelect, 1, 6267-6276 .
[Acosta 2020] Acosta, J.; Del Arco, J.; Del Pozo, M.L.; Herrera-Tapias, B.; Clemente-Suarez, V.J.; Berenguer, J.; Hidalgo, A.; Fernandez-Lucas, J. Hypoxanthine-guanine phosphoribosyltransferase/adenylate kinase from Zobellia galactanivorans a bifunctional catalyst for the synthesis of nucleoside-5-mono-, di- and triphosphates (2020), Front. Bioeng. Biotechnol., 8, 677 .
[Lopez-Cruz 2016] Lopez-Cruz, R.I.; Crocker, D.E.; Gaxiola-Robles, R.; Bernal, J.A.; Real-Valle, R.A.; Lugo-Lugo, O.; Zenteno-Savin, T. Plasma hypoxanthine-guanine phosphoribosyl transferase activity in bottlenose dolphins contributes to avoiding accumulation of non-recyclable purines (2016), Front. Physiol., 7, 213 .
[Knejzlik 2020] Knejzlik, Z.; Herkommerova, K.; Hockova, D.; Pichova, I. Hypoxanthine-guanine phosphoribosyltransferase is dispensable for Mycobacterium smegmatis viability (2020), J. Bacteriol., 202, e00710-19 .
[Spacek 2017] Spacek, P.; Keough, D.T.; Chavchich, M.; Dracinsky, M.; Janeba, Z.; Naesens, L.; Edstein, M.D.; Guddat, L.W.; Hockova, D. Synthesis and evaluation of asymmetric acyclic nucleoside bisphosphonates as inhibitors of Plasmodium falciparum and human hypoxanthine-guanine-(xanthine) phosphoribosyltransferase (2017), J. Med. Chem., 60, 7539-7554 .
[Romanello 2019] Romanello, L.; Zeraik, A.E.; de Freitas Fernandes, A.; Torini, J.R.; Bird, L.E.; Nettleship, J.E.; Rada, H.; Reddivari, Y.; Owens, R.J.; Serrao, V.H.B.; DeMarco, R.; Brandao-Neto, J.; Pereira, H.D. In vitro and in vivo characterization of the multiple isoforms of Schistosoma mansoni hypoxanthine-guanine phosphoribosyltransferases (2019), Mol. Biochem. Parasitol., 229, 24-34 .
[Roy 2016] Roy, S.; Karmakar, T.; Nagappa, L.K.; Prahlada Rao, V.S.; Balasubramanian, S.; Balaram, H. Role of W181 in modulating kinetic properties of Plasmodium falciparum hypoxanthine guanine xanthine phosphoribosyltransferase (2016), Proteins, 84, 1658-1669 .
[Teran 2016] Teran, D.; Hockova, D.; Cesnek, M.; Zikova, A.; Naesens, L.; Keough, D.T.; Guddat, L.W. Crystal structures and inhibition of Trypanosoma brucei hypoxanthine-guanine phosphoribosyltransferase (2016), Sci. Rep., 6, 35894 .